PTGES3 (Homo sapiens): relations recorded in PhosphoSitePlus

PTGES3 has its phosphorylation controlled by CSNK2A1 [PMID 15040786, 16094384, 16674116, 16807684, 17081983, 17494752 and 63 more].